SynGO synapse annotation of Nsf
GO-CAM causal activity model. Organism: Rattus norvegicus.
Rationale: Figure 7c: immunofluorescence and confocal microscopy imaging for GABARAP co-stained with NSF showed strong overlap throughout the dendrite. Furthermore, GST IP+WB showed that GABARAP and NSF interact (Figure 6). Figure 8. immunogold labeling of GABARAP and immunoperoxidase labeling of NSF showed co-localization at the edge of the Golgi apparatus and at postsynaptic cisternae. "Such postsynaptic cisternae have been shown to contain many components of the protein synthetic machinery (Gardiol et al., 1999) or alternatively may be part of postsynaptic tubulovesicular endosomes". Experimental description: result text: "we examined the distribution of GABARAP-IR in ventral horn of rat cervical spinal cord and in the hippocampus of adult rat using electron microscopy" antibody: "Anti-NSF mouse monoclonal and anti-synaptophysin mouse monoclonal (Chemicon)"
Gene products: Nsf

Annotated activities:
1. activity of Nsf [PMID 11461150]
   occurs in: postsynaptic specialization, intracellular component (part of GABA-ergic synapse (part of hippocampal formation)) [PMID 11461150]